2,2,6,6-tetramethyl-4-piperidinone
Mus musculus, Comparative Toxicogenomics Database, MeSH C557437

Effects on cell and tissue processes:
- [bisphenol F affects heterocycle metabolic process] which results in increased abundance of 2,2,6,6-tetramethyl-4-piperidinone, in Liver (PMID 38685157)
